Organism: Homo sapiens

Regulation collected from pathway and interaction resources:
Signalling regulators without a cited paper, each activates [this complex]: AKT1S1+DEPTOR+MLST8+MTOR+RPTOR+TELO2+TTI1, C9orf72+SMCR8+WDR41 [KEGG-MEDICUS]

Intercellular roles and location: intracellular

Target: ATG101+ATG13+RB1CC1+ULK1
Identifier: complex of O75143_O75385_Q8TDY2_Q9BSB4